Dmrt3 (MGI:MGI:2449470)
GO-CAM causal activity model. Organism: Mus musculus.

Annotated activities:
- Dmrt3 acts causally upstream of or within ventral spinal cord interneuron specification (occurs in spinal cord) [mutant phenotype: PMID 22932389]
- Dmrt3 acts causally upstream of or within male sex differentiation [mutant phenotype: PMID 17803355]
- Dmrt3 acts causally upstream of or within regulation of odontogenesis of dentin-containing tooth [mutant phenotype: PMID 17803355]
- Dmrt3 acts causally upstream of or within transmission of nerve impulse [mutant phenotype: PMID 22932389]
- Dmrt3 acts causally upstream of or within adult walking behavior [mutant phenotype: PMID 22932389]
- Dmrt3 has protein binding; input Dmrt1 [physical interaction: PMID 17605809]
- Dmrt3 has sequence-specific DNA binding [direct assay: PMID 17605809]
Other statements:
- Dmrt3 (located in nucleus (part of telencephalon)) [direct assay: PMID 23056351]